USP21: pathway-derived functional interactions
Reactome functional interaction network. Organism: Homo sapiens.

- USP21 is acted on by [expression control] TAL1, YY1.
- USP21 is functionally linked, without direction, to [same complex] GATA3, IL33, RIGI, RIPK1.